(2R,9Z,12Z)-2-hydroperoxyoctadecadienoate + H(+) = (8Z,11Z)-heptadecadienal + CO2 + H2O
Rhea reaction RHEA:68492

Left side:
- (2R,9Z,12Z)-2-hydroperoxyoctadecadienoate: CHEBI:149618; formula C18H31O4, charge -1; SMILES CCCCC/C=C\C/C=C\CCCCCC[C@@H](OO)C(=O)[O-]
- H(+) [hydron]: CHEBI:15378; formula H, charge 1; SMILES [H+]
Right side:
- (8Z,11Z)-heptadecadienal: CHEBI:177919; formula C17H30O, charge 0; SMILES CCCCC/C=C\C/C=C\CCCCCCC=O
- CO2 [carbon dioxide]: CHEBI:16526; formula CO2, charge 0; SMILES O=C=O
- H2O [water]: CHEBI:15377; formula H2O, charge 0; SMILES O
Reaction SMILES (left to right): CCCCC/C=C\C/C=C\CCCCCC[C@@H](OO)C(=O)[O-].[H+]>>CCCCC/C=C\C/C=C\CCCCCCC=O.O=C=O.[H]O[H]
Status: approved, chemically balanced.
Comment: This reaction can occur spontaneously.
Specific form of: a (2R)-2-hydroperoxy fatty acid + H(+) = a fatty aldehyde + CO2 + H2O (RHEA:68476)

Literature: PMID:10455113, PMID:11909851
